Organism: Homo sapiens
Assembly: Homotrimer

Components:
COL27A1 (Collagen alpha-1(XXVII) chain, UniProt Q8IZC6), 3 copies

Evidence: biological system reconstruction evidence based on inference from background scientific knowledge used in manual assertion (ECO:0005547)
References: PMID 1916105, PMID 17876790, PMID 29853175

Complex: Collagen type XXVII trimer
Complex Portal accession: CPX-1768
Also called: Type XXVII collagen

Plays a role during the calcification of cartilage and the transition of cartilage to bone.

Properties: Triple-helices consisting of about 1000 amino acids per chain forming a coiled coil structure. Each polypeptide forms a left-handed helix in which every third residue, glycine, comes into the centre of the superhelix.

Gene Ontology: extracellular matrix structural constituent (GO:0005201); collagen type XXVII trimer (GO:1990325)